An enzyme

Reaction
- phenyl-N-(sulfonatooxy)methanimidothioate = benzylthiocyanate + sulfate

Reactions in KEGG
- Phenyl-N-(sulfonatooxy)methanimidothioate <=> Benzyl thiocyanate + Sulfate (R13132)
- N-(Sulfonatooxy)alkanimidothioate <=> Thiocyanate + Sulfate (R13784)

Substrates
- phenyl-N-(sulfonatooxy)methanimidothioate

Products
- benzylthiocyanate; sulfate

This enzyme is phenyl-N-(sulfonatooxy)methanimidothioate sulfolyase.
EC 4.8.1.7
Class: Lyases > Nitrogen-oxygen lyases > Hydro-lyases
Systematic name: phenyl-N-(sulfonatooxy)methanimidothioate sulfate-lyase (benzylthiocyanate-forming)
Also called: TFP (gene name) (ambiguous); thiocyanate-forming protein (ambiguous)

Comment
- The enzyme, characterized from the plant Lepidium sativum, is involved in the breakdown of the glucosinolate glucotropaeolin. Depending on the substrate, it can also form simple nitrile- and epithionitrile-containing products. cf. EC 4.8.1.5, thiohydroximate-O-sulfate sulfate/sulfur-lyase (nitrile-forming), and EC 4.8.1.6, N-(sulfonatooxy)alkenimidothioic acid sulfate-lyase (epithionitrile-forming).

Orthologs
- phenyl-N-(sulfonatooxy)methanimidothioate sulfolyase (TFP, K26382)

History
- EC 4.8.1.7 created 2022

References
- Burow M et al. Glucosinolate hydrolysis in Lepidium sativum--identification of the thiocyanate-forming protein. Plant Mol Biol 63:49-61 (2007) PMID:17139450
